ERG11 (SGD:S000001049)
GO-CAM causal activity model. Organism: Saccharomyces cerevisiae S288C.

Annotated activities:
- ERG11 acts in ergosterol biosynthetic process [mutant phenotype: PMID 200835]
- ERG11 has sterol 14-demethylase activity [direct assay: PMID 9087488]
Other statements:
- ERG11 (located in endoplasmic reticulum) [high throughput direct assay: PMID 26928762]